MNXR97981: Ethanol reversible transport via proton symport

Reaction: PMF [side 1] + ethanol [side 1] = PMF [side 2] + ethanol [side 2]
Mass and charge balanced. Transport between compartments.

The same reaction in each source database:
- BiGG ETOHt2r (Ethanol reversible transport via proton symport): Ethanol [cytosol] + H+ [cytosol] = Ethanol [extracellular] + H+ [extracellular]
- BiGG ETOHt2rpp (Ethanol reversible transport via proton symport (periplasm)): Ethanol [cytosol] + H+ [cytosol] = Ethanol [periplasm] + H+ [periplasm]
- ModelSEED rxn08427 (ethanol reversible transport via proton symport (periplasm); ETOHt2rpp; ethanol reversible transport via proton symport; ethanolreversibletransportviaprotonsymport): H+ [outside] + Ethanol [outside] = H+ [inside] + Ethanol [inside]
- ModelSEED rxn10146 (ethanol reversible transport via proton symport; ETOHt2r; ethanolreversibletransportviaprotonsymport): H+ [outside] + Ethanol [outside] = H+ [inside] + Ethanol [inside]
- VMH ETOHt2r: h [extracellular] + Ethanol [extracellular] => h [cytosol] + Ethanol [cytosol]
- VMH ETOHt2rpp: h [periplasm] + Ethanol [periplasm] => h [cytosol] + Ethanol [cytosol]
